# CRYAA
Type: protein
Organism: Homo sapiens
Identifier: P02489
Protein name: Alpha-crystallin A chain

Targets:
- CRYAA up-regulates Maintenance_of_lens_transparency (phenotype) (indirect). PMID 22982024
- CRYAA up-regulates the activity of CRYBB2 by binding. PMID 22982024